Relations of Homo sapiens L-tyrosine zwitterion in HumanCyc, through Pathway Commons
Pathway Commons derived these pairs by rule from the database's reactions. Any PMIDs belong to those reactions, and may not test the pair.

L-tyrosine zwitterion is produced from 3,5-diiodo-L-tyrosinate(1-) [PMID 16910871].
L-tyrosine zwitterion is used to produce 3-iodo-L-tyrosine zwitterion.
L-tyrosine zwitterion reacts with iodide [PMID 67547].